ZPR1 (zinc finger protein 259)
Signalling relations curated in SPIKE. Organism: Homo sapiens.

- Interacts with: ATP1A3 (IP) [PMID 16713569]; CDK5RAP2 (IP) [PMID 16169070]; EEF1A1 (IP) [PMID 8650580, 16189514]